Nicergoline
Canis lupus familiaris, Comparative Toxicogenomics Database, MeSH D009530

Effects on cell and tissue processes:
- Nicergoline results in decreased regulation of blood pressure, in Blood Vessels (PMID 6797441)
